DPCD (deleted in primary ciliary dyskinesia homolog (mouse))
Signalling relations curated in SPIKE. Organism: Homo sapiens.

- Interacts with: RUVBL2 (IP) [PMID 17353931]; RUVBL1 (IP) [PMID 17353931]